ALKBH2 mediated reversal of alkylation damage

Organism: Homo sapiens
Source: Reactome R-HSA-112122; GO: DNA alkylation repair (GO:0006307)

AlkB is an E.coli alpha-ketoglutarate- and Fe(II)-dependent dioxygenase that oxidizes the relevant methyl groups and releases them as formaldehyde. Two human homologs of AlkB, ALKBH2 and ALKBH3, both remove 1-methyladenine (1-meA) and 3-methylcytosine (3-meC) from methylated polynucleotides in an alpha-ketoglutarate-dependent reaction. They act by direct damage reversal with the regeneration of the unsubstituted bases. E.coli AlkB and human ALKBH2 and ALKBH3 can also repair 1-ethyladenine (1-etA) residues in DNA with the release of acetaldehyde (Duncan et al., 2002, Lee et al. 2005).
References, PMID: 16174769, 15040447, 12486230

Parent pathway: Reversal of alkylation damage by DNA dioxygenases

Steps in order:

Step 1. ALKBH2 binds alkylated DNA containing 1-meA
Reaction: ALKBH2:Fe2+ + 1-meA-dsDNA => ALKBH2:Fe2+:1-meA-dsDNA
Takes place in: nucleoplasm
ALKBH2 binds alkylated DNA containing 1-methyladenine (1-meA). ALKBH2 preferentially binds double strand DNA (dsDNA) (Duncan et al. 2002, Aas et al. 2003, Chen et al. 2010). Iron (Fe2+) is needed for the catalytic activity of ALKBH2 (Duncan et al. 2002).
Where:
  ALKBH2:Fe2+ = complex of ALKBH2, Fe2+
  ALKBH2:Fe2+:1-meA-dsDNA = complex of ALKBH2:Fe2+, 1-meA-dsDNA
References, PMID: 12594517, 20714506, 12486230
Followed by: step 2

Step 2. Oxidative demethylation of 1-meA damaged DNA by ALKBH2
Reaction: 2OG + ALKBH2:Fe2+:1-meA-dsDNA + O2 => CO2 + ALKBH2:Fe2+ + CH2O + SUCCA + Double Strand DNA
Takes place in: nucleoplasm
Enzyme or catalyst: ALKBH2:Fe2+:1-meA-dsDNA, broad specificity oxidative DNA demethylase activity (active unit: ALKBH2:Fe2+) (EC 1.14.11.33)
ALKBH2 catalyzes the removal of the methyl group from 1-methyladenine (1-meA) in a reaction that depends on oxygen, alpha-ketoglutarate and Fe2+. ALKBH2 thus directly reverses alkylation damage of DNA in the form of 1-meA, releasing formaldehyde. ALKBH2 is ~4-fold more active on dsDNA containing 1-methyladenine than 3-methylcytosine (Duncan et al. 2002).
Where:
  2OG = 2-oxoglutarate(2-)
  CH2O = formaldehyde
  SUCCA = succinate(2-)
References, PMID: 12486230

Step 3. ALKBH2 binds alkylated DNA containing 1-etA
Reaction: ALKBH2:Fe2+ + 1-etA-dsDNA => ALKBH2:Fe2+:1-etA-dsDNA
Takes place in: nucleoplasm
ALKBH2 binds alkylated DNA containing 1-ethyladenine (1-etA). ALKBH2 preferentially binds double strand DNA (dsDNA) (Duncan et al. 2002, Aas et al. 2003, Chen et al. 2010). Iron (Fe2+) is needed for the catalytic activity of ALKBH2 (Duncan et al. 2002).
Where:
  ALKBH2:Fe2+:1-etA-dsDNA = complex of ALKBH2:Fe2+, 1-etA-dsDNA
References, PMID: 12594517, 20714506, 12486230
Followed by: step 4

Step 4. Oxidative dealkylation of 1-etA damaged DNA By ALKBH2
Reaction: 2OG + O2 + ALKBH2:Fe2+:1-etA-dsDNA => CO2 + ALKBH2:Fe2+ + SUCCA + CH3CHO + Double Strand DNA
Takes place in: nucleoplasm
Enzyme or catalyst: ALKBH2:Fe2+:1-etA-dsDNA, dioxygenase activity (active unit: ALKBH2:Fe2+)
ALKBH2 catalyzes removal of the ethyl group from 1-ethyladenine (1-etA) in a reaction that depends on oxygen, alpha-ketoglutarate and Fe2+. ALKBH2 thus directly reverses alkylation damage of DNA in the form of 1-etA, releasing acetaldehyde (Duncan et al. 2002).
Where:
  CH3CHO = acetaldehyde
References, PMID: 12486230

Step 5. ALKBH2 binds alkylated dsDNA containing 3-meC
Reaction: ALKBH2:Fe2+ + 3-meC-dsDNA => ALKBH2:Fe2+:3-meC-dsDNA
Takes place in: nucleoplasm
ALKBH2 binds alkylated DNA containing 3-methylcytosine (3-meC). ALKBH2 preferentially binds double strand DNA (dsDNA) (Duncan et al. 2002, Aas et al. 2003, Chen et al. 2010). Iron (Fe2+) is needed for the catalytic activity of ALKBH2 (Duncan et al. 2002).
Where:
  ALKBH2:Fe2+:3-meC-dsDNA = complex of ALKBH2:Fe2+, 3-meC-dsDNA
References, PMID: 12594517, 20714506, 12486230
Followed by: step 6

Step 6. Oxidative demethylation of 3-meC damaged DNA by ALKBH2
Reaction: 2OG + O2 + ALKBH2:Fe2+:3-meC-dsDNA => CO2 + ALKBH2:Fe2+ + CH2O + SUCCA + Double Strand DNA
Takes place in: nucleoplasm
Enzyme or catalyst: ALKBH2:Fe2+:3-meC-dsDNA, dioxygenase activity (active unit: ALKBH2:Fe2+)
ALKBH2 catalyzes removal of the methyl group from 3-methylcytosine (3-meC) in a reaction that depends on oxygen, alpha-ketoglutarate and Fe2+. ALKBH2 thus directly reverses alkylation damage of DNA in the form of 3-meC, releasing formaldehyde (Duncan et al. 2002).
References, PMID: 12486230

Genes (1): ALKBH2